Organism: Homo sapiens

Complexes listed under this subunit:
1. [this subunit] x8 [PDB; PDB:6el8, PDB:5ocn]

Subunit: FOXN1